Automatic matches of the figure's words to Homo sapiens gene names (unchecked): CTSL, NLN, PAM, LRIT1, SHCBP1, COMT, CAD, DFFB, ACOD1

Caption: Reactions not available at KEGG are highlighted in red. The components of suberin, lignin, and waxes are underlined. The C:16 and C:18 fatty acids produced in the plastid are transported to the endoplasmic reticulum, where they can be elongated and unsaturated, and follow the suberin monomer biosynthesis pathway. Cytochromes P450 (CYPs), peroxygenases, epoxy hydroxylases, ω-oxo-fatty acid dehydrogenases, and ω-hydroxy-fatty acid dehydrogenases catalyse successive reactions to produce the aliphatic monomers. Farnesyl diphosphate, produced from isopentenyl diphosphate provided by the cytosolic mevalonate (MVA) pathway or by the plastidic methylerythritol phosphate (EMP) pathway is used as the initial precursor of steroids in the ER. 2,3-Epoxysqualene is converted into sterols and terpenoids, monomers of the wax component of the phellogen. The phenylpropanoid pathway uses phenylalanine produced in the leaf’s chloroplasts, to produce cinnamate. The pathway follows in the cytosolic surface of the endoplasmic reticulum, and then in the cytosol, producing the lignin monomers. 4CL– 4-Coumarate CoA ligase, AMO: β-amyrin monooxygenase, C3H: p-coumarate 3-hydroxylase, C4H: cinnamate 4-hydroxylase, CAD: cinnamyl alcohol dehydrogenase, CCR: cinnamoyl-CoA reductase, COMT: Caffeoyl-CoA O-methyltransferase, EH: epoxide hydroxylase, FDFT: farnesyl diphosphate farnesyltransferase, FS: friedelin synthase, HFADH: ω-hydroxy-fatty acid dehydrogenase, LS—lupeol synthase, OFADH: ω-oxo-fatty acid dehydrogenase, PAL: phenylalanine ammonia-lyase, PO: peroxygenase, SQE: squalene monooxygenase. A. thaliana identifiers were used for the nomenclature of CYPs for convenience. The IDs of the reactions catalysed by these enzymes can be found in Table L in S2 File.
Paper: The first multi-tissue genome-scale metabolic model of a woody plant highlights suberin biosynthesis pathways in Quercus suber. Emanuel Cunha, et al. PLoS Comput Biol. 2023 Sep;19(9):e1011499. PMC10545120, F4
Pathway figure: Biosynthetic pathway of suberin, waxes, and lignin monomers
